Organism: Homo sapiens
Source: HPA subcellular, additional location

Members (2):
ACLY, CYLD

Category: Basal body;Nucleoplasm;Primary cilium transition zone;Principal piece